# KURIHARA_DDC_UP

Organism: Arabidopsis thaliana
Source: PlantGSEA

Upregulated in ddc. (Table S3 PubmedID:18805399)

Genes (213):
ANK, CCA1, AT2G15020, AT1G66090, AT3G22550, AT5G03350, AT4G26790, ACS6, UMAMIT46, APL3, AT1G33260, PRR9, F3H, GolS2, AT5G40460, AT5G58120, SQP1, CT-BMY, AT5G45095, AT5G54130, AT1G73480, AT1G24140, AT5G15950, AT1G68570, cPT4,
ACS11, AT1G13470, AT5G62140, MYB20, AT3G48460, AT5G15500, EGY3, RVE8, PBS3, FIB, AT1G66540, AT1G20470, ELIP1, WRKY40, AT4G13800, AT2G19850, ESE3, RVE1, CIPK7, AT2G44230, COL2, LEA7, RING1, AT5G59130, PUB19,
AT5G24240, WSD1, MRU1, SIP1, PCR1, AT1G70000, AT1G65490, AT1G72920, ZIP11, WRKY53, AT3G52740, AT1G55960, AT1G04770, AT4G21930, AT2G40460, AT5G39670, AT1G33760, FLS1, AT5G41830, AT2G34655, HYR1, AT5G52050, LTI65, AT1G67105, AT3G28270,
AT5G10760, SAG29, AT1G60590, NAC036, EP1, HSP90.1, ACD6, AT1G72910, WRR4, AT1G35710, AT5G02180, HSP70, PEX11B, AT2G22360, NDA1, AT3G19480, UMAMIT36, APR2, FMO GS-OX2, AT1G10640, SPL11, MTPA2, AFR, AT3G28899, DFD,
DIC2, CSLB04, APR3, NAP, AMT1;2, ZFN1, AIG1, AT4G29200, ATSDI1, AT5G19730, AT1G65870, ECT8, CYP71B13, AT4G11190, AT1G23205, VTC2, AT2G16005, AT2G36630, RD20, SPA4, AT2G41190, AT4G10500, AT4G20000, AT1G64500, AO,
AT5G51190, MYB29, AT3G21670, FADA, CYP71B12, AT1G48100, AT3G12320, AT1G13650, PR1, ACR1, MAKR3, scpl10, LHY, G3Pp1, BBX32, CYP82C4, PPT2, AT5G59845, AT5G02230, PDV1, AT3G29639, FMO GS-OX3, AT1G33840, AT5G19240, BGL2,
CSLB03, SAG13, AT2G37100, HYH, AT2G29300, AT1G60110, LOX4, AT3G28540, ZAT7, AT1G24147, AT1G78070, WAK1, RUP2, AT5G20220, AT3G24460, PIMT2, RXW8, AT5G24210, CYP706A6, MIR163, AT1G24145, ELIP2, LURP1, QQS, AT5G21100,
AT2G31560, ORA47, MYB77, UGT73C6, RLP47, HAI1, AT2G27420, AT1G14600, AT5G53048, AT3G47030, TT4, BBX18, SPS2, WRKY70, GSTF12, PUB26, AT3G56080, SDC, NHL12, AT3G44630, ERF2, WAK3, TZP, SZF1, CLC-B,
AT2G18680, AT3G53830, AT3G04140, AT5G52070, CYP71B2, AT5G42760, PAP17, APR1, AT5G26270, BBX16, AT4G15430, AT5G38005, FRO2

Collection: Literature
